Solute carrier family 12 member 7 (gene SLC12A7, UniProt Q9Y666, HMDBP03074, locus 5p15); also called Electroneutral potassium-chloride cotransporter 4, K-Cl cotransporter 4

Organism: Homo sapiens
Type: transporter
Location: Membrane; Multi-pass membrane protein
General function: Involved in transport
Specific function: Mediates electroneutral potassium-chloride cotransport when activated by cell swelling. May mediate K(+) uptake into Deiters' cells in the cochlea and contribute to K(+) recycling in the inner ear. Important for the survival of cochlear outer and inner hair cells and the maintenance of the organ of Corti. May be required for basolateral Cl(-) extrusion in the kidney and contribute to renal acidification
Domains: AA_permease (PF00324)

Associated metabolites:
Chloride ion

Gene Ontology:
Component: cell part; membrane; membrane part; intrinsic to membrane; integral to membrane
Function: substrate-specific transmembrane transporter activity; ion transmembrane transporter activity; anion transmembrane transporter activity; anion:cation symporter activity; cation:chloride symporter activity; transmembrane transporter activity; transporter activity
Process: establishment of localization; transport; ion transport; chloride transport; sodium ion transport; monovalent inorganic cation transport; transmembrane transport; cation transport; anion transport; inorganic anion transport

References:
PMID 15489334, PMID 18669648, PMID 19690332, PMID 17974005, PMID 15372022, PMID 11214971, PMID 10347194, PMID 10913127